# 	 TAG lipase / steryl ester hydrolase / phospholipase A2 / LPA acyltransferase (Lipase 4, TGL4, UniProt P36165)

Organism: Saccharomyces cerevisiae S288C
EC: 3.1.1.3

## Function
Releases specific fatty acids from neutral lipid triacylglycerols (TAG) thereby supplying fatty acids to a general acylation process. May have a specific role in sporulation.

## Reactions catalysed
Lyso-PAF C-16 + Palmitic acid <=> Water + 1-O-Palmityl-2-palmitoyl-rac-glycero-3-phosphocholine